Reaction: 3-hydroxy-(9Z,12Z)-hexadecadienoyl-CoA + NAD(+) = 3-oxo-(9Z,12Z)-hexadecadienoyl-CoA + NADH
Not balanced or not checked.

The same reaction in each source database:
- BiGG: H+ + Nicotinamide adenine dinucleotide - reduced + 3-oxo-(9Z,12Z)-hexadecadienoyl-CoA = Nicotinamide adenine dinucleotide + 3-hydroxy-(9Z,12Z)-hexadecadienoyl-CoA

Names: 3-hydroxacyl-CoA dehydrogenase (16:2 3-hydroxy-(9Z,12Z))

Source identifiers: BiGG HADH162_3H9Z12Z_m
MetaNetX MNXR158047
